HOXB13: pathway-derived functional interactions
Reactome functional interaction network. Organism: Homo sapiens.

- HOXB13 acts on [expression control] TCF4, TCF7L2.
- HOXB13 inhibits (-) and is acted on by [activation, inhibition] AR.
- HOXB13 is acted on by [expression control] SUZ12.